TNF-alpha/NF-kappa B signaling complex 10

Organism: Homo sapiens

Subunits:
Autophagy-related protein 16-1 (ATG16L1, UniProt Q676U5). Plays an essential role in autophagy: interacts with ATG12-ATG5 to mediate the conjugation of phosphatidylethanolamine (PE) to LC3 (MAP1LC3A, MAP1LC3B or MAP1LC3C), to produce a membrane-bound activated form of LC3 named LC3-II. Thereby, controls the elongation of the nascent autophagosomal membrane.
Cell division cycle and apoptosis regulator protein 1 (CCAR1, UniProt Q8IX12). Associates with components of the Mediator and p160 coactivator complexes that play a role as intermediaries transducing regulatory signals from upstream transcriptional activator proteins to basal transcription machinery at the core promoter. Recruited to endogenous nuclear receptor target genes in response to the appropriate hormone. Also functions as a p53 coactivator. May thus play an important role in transcriptional regulation (By similarity). May be involved in apoptosis signaling in the presence of the reinoid CD437. Apoptosis induction involves sequestration of 14-3-3 protein(s) and mediated altered expression of multiple cell cycle regulatory genes including MYC, CCNB1 and CDKN1A. Plays a role in cell cycle progression and/or cell proliferation.
Hsp90 co-chaperone Cdc37 (CDC37, UniProt Q16543). Co-chaperone that binds to numerous kinases and promotes their interaction with the Hsp90 complex, resulting in stabilization and promotion of their activity
Inhibitor of nuclear factor kappa-B kinase subunit alpha (CHUK, UniProt O15111), EC 2.7.11.10. Acts as part of the IKK complex in the conventional pathway of NF-kappa-B activation and phosphorylates inhibitors of NF-kappa-B thus leading to the dissociation of the inhibitor/NF- kappa-B complex and ultimately the degradation of the inhibitor. As part of the non-canonical pathway of NF-kappa-B activation, the MAP3K14-activated CHUK/IKKA homodimer phosphorylates NFKB2/p100 associated with RelB, inducing its proteolytic processing to NFKB2/p52 and the formation of NF-kappa-B RelB-p52 complexes. Also phosphorylates NCOA3. Phosphorylates 'Ser-10' of histone H3 at NF- kappa-B-regulated promoters during inflammatory responses triggered by cytokines
Heat shock protein HSP 90-alpha (HSP90AA1, UniProt P07900). Molecular chaperone that promotes the maturation, structural maintenance and proper regulation of specific target proteins involved for instance in cell cycle control and signal transduction. Undergoes a functional cycle that is linked to its ATPase activity which is essential for its chaperone activity. This cycle probably induces conformational changes in the client proteins, thereby causing their activation. Interacts dynamically with various co-chaperones that modulate its substrate recognition, ATPase cycle and chaperone function (PubMed:11274138, PubMed:15577939, PubMed:15937123, PubMed:27353360, PubMed:29127155). Engages with a range of client protein classes via its interaction with various co-chaperone proteins or complexes, that act as adapters, simultaneously able to interact with the specific client and the central chaperone itself (PubMed:29127155). Recruitment of ATP and co-chaperone followed by client protein forms a functional chaperone. After the completion of the chaperoning process, properly folded client protein and co-chaperone leave HSP90 in an ADP-bound partially open conformation and finally, ADP is released from HSP90 which acquires an open conformation for the next cycle (PubMed:27295069, PubMed:26991466). Apart from its chaperone activity, it also plays a role in the regulation of the transcription machinery. HSP90 and its co-chaperones modulate transcription at least at three different levels (PubMed:25973397). In the first place, they alter the steady-state levels of certain transcription factors in response to various physiological cues(PubMed:25973397). Second, they modulate the activity of certain epigenetic modifiers, such as histone deacetylases or DNA methyl transferases, and thereby respond to the change in the environment (PubMed:25973397). Third, they participate in the eviction of histones from the promoter region of certain genes and thereby turn on gene expression (PubMed:25973397). Binds bacterial lipopolysaccharide (LPS) and mediates LPS-induced inflammatory response, including TNF secretion by monocytes (PubMed:11276205). Antagonizes STUB1-mediated inhibition of TGF-beta signaling via inhibition of STUB1-mediated SMAD3 ubiquitination and degradation (PubMed:24613385).
Heat shock protein HSP 90-beta (HSP90AB1, UniProt P08238). Molecular chaperone that promotes the maturation, structural maintenance and proper regulation of specific target proteins involved for instance in cell cycle control and signal transduction. Undergoes a functional cycle that is linked to its ATPase activity. This cycle probably induces conformational changes in the client proteins, thereby causing their activation. Interacts dynamically with various co-chaperones that modulate its substrate recognition, ATPase cycle and chaperone function.
NF-kappa-B essential modulator (IKBKG, UniProt Q9Y6K9). Regulatory subunit of the IKK core complex which phosphorylates inhibitors of NF-kappa-B thus leading to the dissociation of the inhibitor/NF-kappa-B complex and ultimately the degradation of the inhibitor. Its binding to scaffolding polyubiquitin seems to play a role in IKK activation by multiple signaling receptor pathways. However, the specific type of polyubiquitin recognized upon cell stimulation (either 'Lys-63'-linked or linear polyubiquitin) and its functional importance is reported conflictingly. Also considered to be a mediator for TAX activation of NF-kappa-B. Could be implicated in NF-kappa-B-mediated protection from cytokine toxicity. Essential for viral activation of IRF3. Involved in TLR3- and IFIH1-mediated antiviral innate response; this function requires 'Lys-27'-linked polyubiquitination.
NF-kappa-B inhibitor beta (NFKBIB, UniProt Q15653). Inhibits NF-kappa-B by complexing with and trapping it in the cytoplasm. However, the unphosphorylated form resynthesized after cell stimulation is able to bind NF-kappa-B allowing its transport to the nucleus and protecting it to further NFKBIA-dependent inactivation. Association with inhibitor kappa B-interacting NKIRAS1 and NKIRAS2 prevent its phosphorylation rendering it more resistant to degradation, explaining its slower degradation.
Serine/threonine-protein kinase TBK1 (TBK1, UniProt Q9UHD2), EC 2.7.11.1. Serine/threonine kinase that plays an essential role in regulating inflammatory responses to foreign agents. Following activation of toll-like receptors by viral or bacterial components, associates with TRAF3 and TANK and phosphorylates interferon regulatory factors (IRFs) IRF3 and IRF7 as well as DDX3X. This activity allows subsequent homodimerization and nuclear translocation of the IRFs leading to transcriptional activation of pro-inflammatory and antiviral genes including IFNA and IFNB. In order to establish such an antiviral state, TBK1 form several different complexes whose composition depends on the type of cell and cellular stimuli. Thus, several scaffolding molecules including FADD, TRADD, MAVS, AZI2, TANK or TBKBP1/SINTBAD can be recruited to the TBK1-containing-complexes. Under particular conditions, functions as a NF-kappa-B effector by phosphorylating NF-kappa-B inhibitor alpha/NFKBIA, IKBKB or RELA to translocate NF-Kappa-B to the nucleus. Restricts bacterial proliferation by phosphorylating the autophagy receptor OPTN/Optineurin on 'Ser-177', thus enhancing LC3 binding affinity and antibacterial autophagy. Phosphorylates and activates AKT1. Seems to play a role in energy balance regulation by sustaining a state of chronic, low-grade inflammation in obesity, wich leads to a negative impact on insulin sensitivity. Attenuates retroviral budding by phosphorylating the endosomal sorting complex required for transport-I (ESCRT-I) subunit VPS37C. Phosphorylates Borna disease virus (BDV) P protein.
Alpha-taxilin (TXLNA, UniProt P40222). May be involved in intracellular vesicle traffic and potentially in calcium-dependent exocytosis in neuroendocrine cells